EC 2.7.1.157: N-acetylgalactosamine kinase

Reaction catalysed:
- N-acetyl-alpha-D-galactosamine + ATP = N-acetyl-alpha-D-galactosamine 1-phosphate + ADP + H(+)
Other names: GALK2; GalNAc kinase; GK2; N-acetylgalactosamine (GalNAc)-1-phosphate kinase
Comments:
- The enzyme is highly specific for GalNAc as substrate, but has slight activity with D-galactose.
Class: Transferases (EC 2.-.-.-) > Transferring phosphorus-containing groups (EC 2.7.-.-) > Phosphotransferases with an alcohol group as acceptor (EC 2.7.1.-)
Rhea reactions: N-acetyl-alpha-D-galactosamine + ATP = N-acetyl-alpha-D-galactosamine 1-phosphate + ADP + H(+) (RHEA:12617)

Swiss-Prot proteins (4 in 4 organisms):
- Homo sapiens (Human): GALK2 (Q01415)
- Mus musculus (Mouse): Galk2 (Q68FH4)
- Pongo abelii (Sumatran orangutan) (Pongo pygmaeus abelii): GALK2 (Q5R6J8)
- Rattus norvegicus (Rat): Galk2 (Q5XIG6)
